Caption: The role of Smac mimetics in the regulation of TNF-α dynamics and the promotion of apoptosis. The inhibition of cIAPs alters NF-κB pathways. The classical NF-κB pathway is pushed towards caspase-8 dependent apoptosis through the formation of RIPK-FADD-Caspase-8 complex and it is fed by the production of TNF-α in the alternative pathway. Abbreviations: TNF-α (Tumor Necrosis Factor-α), TNFR (Tumor Necrosis Factor Receptor), cIAP (cellular- Inhibitor of Apoptosis Protein), RIPK (Receptor-interacting serine/threonine-protein kinase), FADD (Fas-associated protein with death domain), TRAF (TNF receptor associated factor), NIK (NF-κB-inducing kinase), NF-κB (nuclear factor kappa-light-chain-enhancer of activated B cells).
Paper: A Review of the Current Impact of Inhibitors of Apoptosis Proteins and Their Repression in Cancer. Pierina Cetraro, et al. Cancers (Basel). 2022 Apr;14(7):1671. PMC8996962, F3
Pathway figure: Review of the Current Impact of Inhibitors of Apoptosis Proteins and Their Repression in Cancer
